Left side:
- (3S)-hydroxyhexadecanoyl-CoA [(S)-3-hydroxypalmitoyl-CoA(4−)]: CHEBI:62613; formula C37H62N7O18P3S, charge -4; SMILES CCCCCCCCCCCCC[C@H](O)CC(=O)SCCNC(=O)CCNC(=O)[C@H](O)C(C)(C)COP(=O)([O-])OP(=O)([O-])OC[C@H]1O[C@@H](n2cnc3c(N)ncnc32)[C@H](O)[C@@H]1OP(=O)([O-])[O-]
- NAD(+) [NAD(1−)]: CHEBI:57540; formula C21H26N7O14P2, charge -1; SMILES NC(=O)c1ccc[n+]([C@@H]2O[C@H](COP(=O)([O-])OP(=O)([O-])OC[C@H]3O[C@@H](n4cnc5c(N)ncnc54)[C@H](O)[C@@H]3O)[C@@H](O)[C@H]2O)c1
Right side:
- 3-oxohexadecanoyl-CoA [3-oxopalmitoyl-CoA(4−)]: CHEBI:57349; formula C37H60N7O18P3S, charge -4; SMILES CCCCCCCCCCCCCC(=O)CC(=O)SCCNC(=O)CCNC(=O)[C@H](O)C(C)(C)COP(=O)([O-])OP(=O)([O-])OC[C@H]1O[C@@H](n2cnc3c(N)ncnc32)[C@H](O)[C@@H]1OP(=O)([O-])[O-]
- NADH [NADH(2−)]: CHEBI:57945; formula C21H27N7O14P2, charge -2; SMILES NC(=O)C1=CN([C@@H]2O[C@H](COP(=O)([O-])OP(=O)([O-])OC[C@H]3O[C@@H](n4cnc5c(N)ncnc54)[C@H](O)[C@@H]3O)[C@@H](O)[C@H]2O)C=CC1
- H(+) [hydron]: CHEBI:15378; formula H, charge 1; SMILES [H+]
Reaction SMILES (left to right): CCCCCCCCCCCCC[C@H](O)CC(=O)SCCNC(=O)CCNC(=O)[C@H](O)C(C)(C)COP(=O)([O-])OP(=O)([O-])OC[C@H]1O[C@@H](N2C=NC3=C2N=CN=C3N)[C@H](O)[C@@H]1OP(=O)([O-])[O-].NC(=O)C1=CC=C[N+]([C@@H]2O[C@H](COP(=O)([O-])OP(=O)([O-])OC[C@H]3O[C@@H](N4C=NC5=C4N=CN=C5N)[C@H](O)[C@@H]3O)[C@@H](O)[C@H]2O)=C1>>CCCCCCCCCCCCCC(=O)CC(=O)SCCNC(=O)CCNC(=O)[C@H](O)C(C)(C)COP(=O)([O-])OP(=O)([O-])OC[C@H]1O[C@@H](N2C=NC3=C2N=CN=C3N)[C@H](O)[C@@H]1OP(=O)([O-])[O-].NC(=O)C1=CN([C@@H]2O[C@H](COP(=O)([O-])OP(=O)([O-])OC[C@H]3O[C@@H](N4C=NC5=C4N=CN=C5N)[C@H](O)[C@@H]3O)[C@@H](O)[C@H]2O)C=CC1.[H+]
Status: approved, chemically balanced.

Enzymes curated in Swiss-Prot (18 proteins, 8 organisms):
- Homo sapiens (Human): HADHA, Trifunctional enzyme subunit alpha, mitochondrial (P40939; physiological direction left-to-right; experimental; PMID:8135828, PMID:8163672, PMID:8651282); EHHADH, Peroxisomal bifunctional enzyme (Q08426; physiological direction left-to-right; experimental; PMID:15060085); HADH, Hydroxyacyl-coenzyme A dehydrogenase, mitochondrial (Q16836; by similarity); HSD17B10, 3-hydroxyacyl-CoA dehydrogenase type-2 (Q99714; physiological direction left-to-right and right-to-left; experimental; PMID:9553139)
- Sus scrofa (Pig): HADH, Hydroxyacyl-coenzyme A dehydrogenase, mitochondrial (P00348; experimental; PMID:2817332); HADHA, Trifunctional enzyme subunit alpha, mitochondrial (Q29554; physiological direction left-to-right; by similarity)
- Bos taurus (Bovine): HSD17B10, 3-hydroxyacyl-CoA dehydrogenase type-2 (O02691; physiological direction left-to-right and right-to-left; by similarity)
- Cavia porcellus (Guinea pig): EHHADH, Peroxisomal bifunctional enzyme (P55100; physiological direction left-to-right; by similarity)
- Danio rerio (Zebrafish) (Brachydanio rerio): ehhadh, Peroxisomal bifunctional enzyme (Q6NYL3; physiological direction left-to-right; by similarity)
- Mus musculus (Mouse): Hsd17b10, 3-hydroxyacyl-CoA dehydrogenase type-2 (O08756; physiological direction left-to-right and right-to-left; by similarity); Hadh, Hydroxyacyl-coenzyme A dehydrogenase, mitochondrial (Q61425; by similarity); Hadha, Trifunctional enzyme subunit alpha, mitochondrial (Q8BMS1; physiological direction left-to-right; by similarity); Ehhadh, Peroxisomal bifunctional enzyme (Q9DBM2; physiological direction left-to-right; by similarity)
- Pongo abelii (Sumatran orangutan) (Pongo pygmaeus abelii): EHHADH, Peroxisomal bifunctional enzyme (Q5R5M8; physiological direction left-to-right; by similarity)
- Rattus norvegicus (Rat): Hsd17b10, 3-hydroxyacyl-CoA dehydrogenase type-2 (O70351; physiological direction left-to-right and right-to-left; by similarity); Ehhadh, Peroxisomal bifunctional enzyme (P07896; physiological direction left-to-right; by similarity); Hadha, Trifunctional enzyme subunit alpha, mitochondrial (Q64428; physiological direction left-to-right; by similarity); Hadh, Hydroxyacyl-coenzyme A dehydrogenase, mitochondrial (Q9WVK7; by similarity)

Literature: PMID:8163672, PMID:7958339, PMID:8651282, PMID:9553139, PMID:15060085

These participants make up RHEA:31159: (3S)-hydroxyhexadecanoyl-CoA + NAD(+) = 3-oxohexadecanoyl-CoA + NADH + H(+)
Gene Ontology function: GO:0016509 long-chain (3S)-3-hydroxyacyl-CoA dehydrogenase (NAD+) activity
Cross-references: Reactome R-HSA-77303.4; KEGG R04737
Specific form of: a long-chain (3S)-3-hydroxy fatty acyl-CoA + NAD(+) = a long-chain 3-oxo-fatty acyl-CoA + NADH + H(+) (RHEA:52656)
